2-amino-6-boronohexanoic acid
Homo sapiens, Comparative Toxicogenomics Database, MeSH C121228

2-amino-6-boronohexanoic acid binds to protein:
- ARG1, ARG2 (PMID 21728378)

2-amino-6-boronohexanoic acid results in decreased activity of protein:
- ARG1 (PMID 21232540)
- ARG2 (PMID 15248756)
